# Glutathione peroxidase
Organism: Homo sapiens
Source: UniProt family, family

Members (8):
1. GPX1, GPX2, GPX3, GPX4, GPX5, GPX6, GPX7, GPX8